Neamine (cpd01025) in ModelSEED biochemistry

formula C12H30N4O6, charge 4, mass 326.0; SMILES [NH3+]C[C@H]1O[C@H](O[C@H]2[C@H](O)[C@@H](O)[C@H]([NH3+])C[C@@H]2[NH3+])[C@H]([NH3+])[C@@H](O)[C@@H]1O; InChIKey SYJXFKPQNSDJLI-HKEUSBCWSA-R

Synonyms: (1R,2R,3S,4R,6S)-4,6-diazaniumyl-2,3-dihydroxycyclohexyl 2,6-diazaniumyl-2,6-dideoxy-alpha-D-glucopyranoside; Neomycin A; neaminium tetracation; neaminium(4+); neomycin A

KEGG C01441; MetaCyc CPD-14137; ChEBI 65076

Formed in:
- L-Glutamine + 6'-Dehydro-6'-oxoparomamine <=> 2-Oxoglutaramate + Neamine (rxn15851, EC 2.6.1.-)
- H2O [inside] + ATP [inside] + Neamine [inside] => ADP [inside] + Phosphate [inside] + H+ [inside] + Neamine [outside] (rxn18791, EC 3.6.3.44)
Consumed in:
- PRPP + Neamine <=> PPi + 5''-Phosphoribostamycin (rxn15852, EC 2.4.2.-, 2.4.2.49)
- 2-Oxoglutarate + Neamine <=> L-Glutamate + 6'-Dehydro-6'-oxoparomamine (rxn23419, EC 2.6.1.-, 2.6.1.93)
- Neamine + UDP-kanosamine <=> UDP + H+ + Bekanamycin (rxn23420, EC 2.4.1.-)
- UDP-glucose + Neamine <=> UDP + H+ + 3''-deamino-3''-hydroxykanamycin B (rxn23422, EC 2.4.1.-)